MNXR147463: O-acylcarnitine acylhydrolase

Reaction: (R)-carnitine + Fatty acid = O-Acylcarnitine + H2O
Not balanced or not checked.
Compounds:
- (R)-carnitine (MNXM1105737; chebi:16347), C7H15NO3, charge 0, SMILES C[N+](C)(C)C[C@H](O)CC(=O)[O-]
- Fatty acid (MNXM739606; keggC:C00162), CHO2*, charge 0, SMILES [*]C(=O)O
- O-Acylcarnitine (MNXM727531; keggC:C02301), C8H14NO4*, charge 0, SMILES [*]C(=O)O[C@H](CC(=O)[O-])C[N+](C)(C)C
- H2O (WATER; mnx:WATER), H2O, charge 0, SMILES [H]O[H]
EC numbers: 3.1.1.28 (acylcarnitine hydrolase)

The same reaction in each source database:
- KEGG R01924 (O-acylcarnitine acylhydrolase): O-Acylcarnitine + H2O <=> Fatty acid + L-Carnitine
